GPR108: pathway-derived functional interactions
Reactome functional interaction network. Organism: Homo sapiens.

- GPR108 is acted on by [expression control] IRF3.